Acrosome;Equatorial segment;Mid piece;Principal piece
Organism: Homo sapiens
Source: HPA subcellular, additional location

Members (2):
1. KIF4A, KIF4B